Organism: Homo sapiens

Steps (the source gives no order; links and order are inferred where one step's product is used by another):

Step 1. Complex assembly
3 FAS [Golgi apparatus] -> FAS (trimer) [integral to membrane]
Inhibitors (-): FAP1 (PTPN13)
Where:
  FAS (trimer) = complex of 3 FAS
Evidence (PubMed): 7536343, 12724420
Next: step 35, step 2

Step 2. Complex assembly
FASLG (trimer) + FAS (trimer) -> FASLG/FAS (trimer) {active}
Takes place in: integral to membrane
Where:
  FASLG (trimer) = complex of 3 FASLG
  FASLG/FAS (trimer) {active} = complex of 3 FAS, 3 FASLG
Evidence (PubMed): 9126929, 9228058
Next: step 27, step 28, step 33, step 3, step 30, step 23, step 4, neuron projection development

Step 3. Complex assembly
FASLG/FAS (trimer) {active} [integral to membrane] + 2 FADD -> FASLG/FAS (trimer)/FADD/FADD {active} [integral to membrane]
Where:
  FASLG/FAS (trimer)/FADD/FADD {active} = complex of 3 FAS, 2 FADD, 3 FASLG
Evidence (PubMed): 8521815
Next: step 20, step 5, step 22, step 17

Step 4. Complex assembly
Btk {active} + FASLG/FAS (trimer) {active} [integral to membrane] + 2 FADD -> FASLG/FAS (trimer)/Btk {inactive} [integral to membrane] + FASLG/FAS (trimer)/FADD/FADD {active} [integral to membrane]
Positive regulators: the process B-Lymphocyte
Where:
  FASLG/FAS (trimer)/Btk {inactive} = complex of Btk {active}, 3 FAS, 3 FASLG
Evidence (PubMed): 9880544, 8521815
Next: step 20, step 5, step 22, step 17

Step 5. Complex assembly
c-FLIP (CFLAR) + 2 Caspase 8 (CASP8) + FASLG/FAS (trimer)/FADD/FADD {active} [integral to membrane] -> FASLG/FAS (trimer)/FADD/FADD/CASP8/CASP8 {active, form 1} [integral to membrane] + c-FLIP p12 (CFLAR) + FASLG/FAS (trimer)/FADD/FADD/CFLIP {inactive} [integral to membrane] + Caspase 8 p10 (CASP8) + FASLG/FAS (trimer)/FADD/FADD/CASP8 p43/c-FLIP p43 [integral to membrane]
Inhibitors (-): cIAP1-2
Where:
  FASLG/FAS (trimer)/FADD/FADD/CASP8/CASP8 {active, form 1} = complex of 3 FAS, 2 FADD, 3 FASLG, 2 Caspase 8 (CASP8)
  FASLG/FAS (trimer)/FADD/FADD/CFLIP {inactive} = complex of CFLAR, 3 FAS, 3 FASLG, 2 FADD
  FASLG/FAS (trimer)/FADD/FADD/CASP8 p43/c-FLIP p43 = complex of Caspase 8 p43 (CASP8), c-FLIP p43 (CFLAR), 3 FAS, 2 FADD, 3 FASLG
  cIAP1-2 = any of cIAP1 (BIRC2), cIAP2 (BIRC3)
Evidence (PubMed): 9184224, 20038679, 11739735, 10894163, 8681377, 12110583, 11279218
Next: step 6, step 16, step 13

Step 6.
FASLG/FAS (trimer)/FADD/FADD/CASP8/CASP8 {active, form 1} -> FASLG/FAS (trimer)/FADD/FADD/CASP8/CASP8 {active, form 1}
Takes place in: integral to membrane
Positive regulators: the process Lymphocyte | the process receptor clustering
Evidence (PubMed): 11739735, 15557123
Next: step 7

Step 7. Complex assembly
FASLG/FAS (trimer)/FADD/FADD/CASP8/CASP8 {active, form 1} [integral to membrane] -> FADD/FADD/CASP8/CASP8 [endosome] + FASLG/FAS (trimer)
Enzyme or catalyst: clathrin heavy chain (CLTC) [plasma membrane] | AP-2 adaptor complex | Ezrin
Positive regulators: the process actin filament polymerization | the process endocytosis
Where:
  FADD/FADD/CASP8/CASP8 = complex of 2 FADD, 2 Caspase 8 (CASP8)
  FASLG/FAS (trimer) = complex of 3 FAS, 3 FASLG
Evidence (PubMed): 12832037, 11739735, 18635548, 16498403
Next: step 8

Step 8.
FADD/FADD/CASP8/CASP8 [endosome] -> Caspase 8 (tetramer)/FADD/FADD {active}
Inhibitors (-): FASLG/FAS (trimer)/FADD/FADD/CASP8/CASP8 {active, form 2} [integral to membrane]
Where:
  Caspase 8 (tetramer)/FADD/FADD {active} = complex of 2 Caspase 8 p18 (CASP8), 2 Caspase 8 p10 (CASP8), 2 FADD
  FASLG/FAS (trimer)/FADD/FADD/CASP8/CASP8 {active, form 2} = complex of 2 Caspase 8 (CASP8) {O4'-phospho-L-tyrosine at 380}, 3 FAS, 2 FADD, 3 FASLG
Evidence (PubMed): 9184224, 11739735, 16619028
Next: step 9

Step 9. Complex assembly
2 Caspase 3 (CASP3) -> Caspase 3 (tetramer) {active}
Enzyme or catalyst: Caspase 8 (tetramer)/FADD/FADD {active}
Where:
  Caspase 3 (tetramer) {active} = complex of 2 Caspase 3 p12 (CASP3), 2 Caspase 3 p17 (CASP3)
Evidence (PubMed): 9765224
Next: step 11, step 10, step 12

Step 10.
RFC1 -> RFC1 (cleaved)
Enzyme or catalyst: Caspase 3 (tetramer) {active}
Evidence (PubMed): 9351817
Next: cell cycle

Step 11.
MEKK1 (MAP3K1) -> MEKK1 (cleaved) (MAP3K1)
Enzyme or catalyst: Caspase 3 (tetramer) {active}
Evidence (PubMed): 9576928

Step 12. Complex assembly
Inputs: Caspase 3 (tetramer) {active}

Step 13. Complex assembly
FASLG/FAS (trimer)/FADD/FADD/CASP8/CASP8 {active, form 1} [integral to membrane] -> FASLG/FAS (trimer) + Caspase 8 (tetramer)/FADD/FADD {active}
Positive regulators: the process Hepatocyte
Inhibitors (-): FASLG/FAS (trimer)/FADD/FADD/CASP8/CASP8 {active, form 2} [integral to membrane]
Evidence (PubMed): 9501089, 18635548, 16619028
Next: step 14

Step 14.
BID -> p11 BID + p15 BID + p13 BID
Takes place in: cytoplasm
Enzyme or catalyst: Caspase 8 (tetramer)/FADD/FADD {active}
Evidence (PubMed): 9727492, 9727491
Next: step 15

Step 15. Transport with reaction
p15 BID [cytoplasm] -> p15 BID {active}
Evidence (PubMed): 9727492, 9727491
Next: release of cytochrome c from mitochondria

Step 16.
IKK complex {form 3} -> IKK complex {active, form 1}
Enzyme or catalyst: FASLG/FAS (trimer)/FADD/FADD/CASP8/CASP8 {active, form 1} [integral to membrane]
Where:
  IKK complex {form 3} = complex of NEMO (IKBKG) {O-phospho-L-serine at 85, ubiquitinylated lysine at 277, ubiquitinylated lysine at 309}, IKK alpha (CHUK), IKK beta (IKBKB)
  IKK complex {active, form 1} = complex of NEMO (IKBKG) {O-phospho-L-serine at 85, ubiquitinylated lysine at 277, ubiquitinylated lysine at 309}, IKK alpha (CHUK), IKK beta (IKBKB)
Evidence (PubMed): 15289496
Next: step 32

Step 17.
ASM (SMPD1) -> ASM (SMPD1) {active}
Enzyme or catalyst: FASLG/FAS (trimer)/FADD/FADD {active} [integral to membrane]
Evidence (PubMed): 9321399, 7523573, 10200443
Next: step 18

Step 18.
sphingomyelin -> ceramide
Enzyme or catalyst: ASM (SMPD1) {active}
Evidence (PubMed): 7523573, 10200443
Next: step 19

Step 19.
Inputs: ceramide
Evidence (PubMed): 9321399, 10200443

Step 20. Complex assembly
c-FLIP (CFLAR) + 2 Caspase 10 (CASP10) + FASLG/FAS (trimer)/FADD/FADD {active} [integral to membrane] -> FASLG/FAS (trimer)/FADD/FADD/CASP10/CASP10 {active} [integral to membrane] + FASLG/FAS (trimer)/FADD/FADD/CASP10 p23/17/c-FLIPL p43 [integral to membrane] + Caspase 10 p12 (CASP10) + c-FLIPL p12 (CFLAR)
Where:
  FASLG/FAS (trimer)/FADD/FADD/CASP10/CASP10 {active} = complex of 2 Caspase 10 (CASP10), 3 FAS, 2 FADD, 3 FASLG
  FASLG/FAS (trimer)/FADD/FADD/CASP10 p23/17/c-FLIPL p43 = complex of c-FLIPL p43 (CFLAR), Caspase 10 p23/17 (CASP10), 3 FAS, 2 FADD, 3 FASLG
Evidence (PubMed): 9045686, 11717445, 12110583
Next: step 21

Step 21. Complex assembly
FASLG/FAS (trimer)/FADD/FADD/CASP10/CASP10 {active} [integral to membrane] -> FASLG/FAS (trimer) + Caspase 10 (tetramer)/FADD/FADD {active}
Where:
  Caspase 10 (tetramer)/FADD/FADD {active} = complex of 2 Caspase 10 p23/17 (CASP10), 2 Caspase 10 p12 (CASP10), 2 FADD
Evidence (PubMed): 9045686, 11717445, 11583996

Step 22. Complex assembly
Caspase 8 (CASP8) + FASLG/FAS (trimer)/FADD/FADD {active} [integral to membrane] + c-FLIPS (CFLAR) -> FASLG/FAS (trimer)/FADD/FADD/CASP8/c-FLIPS {inactive} [integral to membrane]
Where:
  FASLG/FAS (trimer)/FADD/FADD/CASP8/c-FLIPS {inactive} = complex of c-FLIPS (CFLAR), 3 FAS, 2 FADD, 3 FASLG, Caspase 8 (CASP8)
Evidence (PubMed): 12110583, 11279218

Step 23. Complex assembly
FASLG/FAS (trimer) {active} [integral to membrane] + Src + Syk -> FASLG/FAS (trimer)/Src/Syk {active} [integral to membrane]
Where:
  FASLG/FAS (trimer)/Src/Syk {active} = complex of Src {active, O4'-phospho-L-tyrosine at 419}, Syk {active, O-phospho-L-serine at 319, O4'-phospho-L-tyrosine at 352}, 3 FAS, 3 FASLG
Evidence (PubMed): 16033886, 20153221
Next: step 24

Step 24.
PI3K Class IA family -> PI3K Class IA family {active}
Takes place in: plasma membrane
Enzyme or catalyst: FASLG/FAS (trimer)/Src/Syk {active} [integral to membrane]
Where:
  PI3K Class IA family = any of PI3K p110-beta/p85-beta, PI3K p110-alpha/p85-beta, PI3K {form 2}, PI3K-beta, PI3K p110-beta/p55-gamma, PI3K p110-delta/p85-beta, PI3K p110-delta/p55-gamma, PI3K p110-alpha/p55-gamma, PI3K-delta
  PI3K {form 2} = complex of P110-alpha (PIK3CA), PIK3R1
  PI3K-beta = complex of PIK3R1, p110-beta (PIK3CB)
  PI3K Class IA family {active} = any of PI3K p110-beta/p85-beta, PI3K p110-alpha/p85-beta, PI3K {form 2}, PI3K-beta, PI3K p110-beta/p55-gamma, PI3K p110-delta/p85-beta, PI3K p110-delta/p55-gamma, PI3K p110-alpha/p55-gamma, PI3K-delta
Evidence (PubMed): 16033886, 20153221
Next: step 25

Step 25.
PI-4-5-P2 -> PI-3-4-5-P3
Takes place in: plasma membrane
Enzyme or catalyst: PI3K Class IA family {active}
Evidence (PubMed): 16033886, 20153221
Next: step 26

Step 26. Transport with reaction
Akt1 [cytoplasm] -> Akt1 {active, O-phospho-L-threonine at 308} [plasma membrane]
Enzyme or catalyst: PI-3-4-5-P3 [plasma membrane] | PDK1 (PDPK1) {active, O-phospho-L-serine at 241}
Evidence (PubMed): 16033886, 20153221
Next: cell migration

Step 27. Complex assembly
FASLG/FAS (trimer) {active} [integral to membrane] + RIP (RIPK1) + 2 FADD -> FASLG/FAS (trimer)/FADD/FADD/RIP {active} [integral to membrane]
Inhibitors (-): cIAP1-2
Where:
  FASLG/FAS (trimer)/FADD/FADD/RIP {active} = complex of RIP (RIPK1), 3 FAS, 2 FADD, 3 FASLG
Evidence (PubMed): 20038679, 8521815, 7538908, 11101870
Next: step 31, necroptosis

Step 28.
MKK7 (MAP2K7) -> MKK7 (MAP2K7) {active}
Enzyme or catalyst: FASLG/FAS (trimer) {active} [integral to membrane]
Evidence (PubMed): 9362518
Next: step 29

Step 29.
JNK family -> JNK family-active (MAPK8) {active}
Enzyme or catalyst: MKK7 (MAP2K7) {active}
Where:
  JNK family = any of Jnk1 (MAPK8), JNK2 (MAPK9), JNK3 (MAPK10)
  JNK family-active (MAPK8) {active} = any of Jnk1 (MAPK8) {active, O-phospho-L-threonine at 183, O4'-phospho-L-tyrosine at 185}, JNK2 (MAPK9) {active, O-phospho-L-threonine at 183, O4'-phospho-L-tyrosine at 185}, JNK3 (MAPK10) {active, O-phospho-L-threonine at 221, O4'-phospho-L-tyrosine at 223}
Evidence (PubMed): 9362518
Next: cell migration

Step 30. Complex assembly
FASLG/FAS (trimer) {active} [integral to membrane] + RIP (RIPK1) + 2 FADD -> FASLG/FAS (trimer)/FADD/FADD/RIP {active} [integral to membrane]
Inhibitors (-): c-FLIP (CFLAR)
Evidence (PubMed): 20038679, 8521815, 7538908, 11101870
Next: step 31, necroptosis

Step 31.
IKK complex {form 3} -> IKK complex {active, form 1}
Enzyme or catalyst: FASLG/FAS (trimer)/FADD/FADD/RIP {active} [integral to membrane]
Evidence (PubMed): 15289496
Next: step 32

Step 32. Complex assembly
Inputs: IKK complex {active, form 1}

Step 33.
MKK6 (MAP2K6) -> MKK6 (MAP2K6) {active, O-phospho-L-serine at 207, O-phospho-L-threonine at 211}
Enzyme or catalyst: FASLG/FAS (trimer) {active} [integral to membrane]
Evidence (PubMed): 9362518
Next: step 34

Step 34.
p38alpha-beta -> p38alpha-beta-active (MAPK14) {active}
Enzyme or catalyst: MKK6 (MAP2K6) {active, O-phospho-L-serine at 207, O-phospho-L-threonine at 211}
Where:
  p38alpha-beta = any of p38 alpha (MAPK14), p38 beta (MAPK11)
  p38alpha-beta-active (MAPK14) {active} = any of p38 alpha (MAPK14) {active, O-phospho-L-threonine at 180, O4'-phospho-L-tyrosine at 182}, p38 beta (MAPK11) {active, O-phospho-L-threonine at 180, O4'-phospho-L-tyrosine at 182}
Evidence (PubMed): 9362518

Step 35. Complex assembly
LFG (FAIM2) + FAS (trimer) [integral to membrane] -> FAS (trimer)/LFG {inactive} [integral to membrane]
Where:
  FAS (trimer)/LFG {inactive} = complex of 3 FAS, LFG (FAIM2)
Evidence (PubMed): 10535980

Genes (36): AKT1, BID, BIRC2, BIRC3, BTK, CASP10, CASP3, CASP8, CFLAR, CHUK, CLTC, EZR, FADD, FAIM2, FAS, FASLG, IKBKB, IKBKG, MAP2K6, MAP2K7, MAP3K1, MAPK10, MAPK11, MAPK14, MAPK8, MAPK9, PDPK1, PIK3CA, PIK3CB, PIK3R1, PTPN13, RFC1, RIPK1, SMPD1, SRC, SYK

Pathway: FAS (CD95) signaling pathway
NCI-Nature Pathway Interaction Database faspathway

Outcomes:
- neuron projection development: positive regulators: MAPKKK cascade
- neuron projection development: positive regulators: FASLG/FAS (trimer) {active}
- cell cycle: inhibitors (-): RFC1 (cleaved)
- release of cytochrome c from mitochondria: positive regulators: p15 BID {active}
- necroptosis: positive regulators: FASLG/FAS (trimer)/FADD/FADD/RIP {active}
- cell migration: positive regulators: Akt1 {active, O-phospho-L-threonine at 308}